BIM 23059
Type: peptide

Targets:
- SST2 receptor [SSTR2] (agonist, full agonist; pKi 9.4; human; PMID 7988476)
- SST2 receptor [Sstr2] (agonist, full agonist; pIC50 11.1; mouse; PMID 8100350)
- SST3 receptor [Sstr3] (agonist, full agonist; pIC50 8.2; mouse; PMID 8100350)
- SST5 receptor [SSTR5] (agonist, full agonist; pKi 9.6; human; PMID 7988476)